Lars2: innate immunity interactions
Curated in InnateDB. Organism: Mus musculus.

Zfp322a interacts with Lars2 (physical association; Lars2 dna). chromatin immunoprecipitation array, embryonic stem cell line, PMID 24550733